Compound: Eremanthin
KEGG compound C09406

## Properties
- Formula: C15H18O2
- Exact mass: 230.1307
- Mol weight: 230.30

## Classification
- Phytochemical compounds > Terpenoids > Sesquiterpenoids (C15) > Guaianolide

## Cross-references
- CAS: 37936-58-6
- PubChem: 11597
- KNApSAcK: C00003256
- NIKKAJI: J17.120D
